Organism: Homo sapiens
Source: UniProt tissue, tissue

Members (2):
- JAM3, TNFAIP6

Category: Synovial fluid of patients with rheumatoid arthritis